MNXR173516: 2-alpha-D-glucosyl-D-glucose:phosphate beta-D-glucosyltransferase

Reaction: alpha-D-glucose + beta-D-glucose 1-phosphate = kojibiose + phosphate
Mass and charge balanced.
Compounds:
- alpha-D-glucose (MNXM1105027; chebi:17925), C6H12O6, charge 0, SMILES OC[C@H]1O[C@H](O)[C@H](O)[C@@H](O)[C@@H]1O
- beta-D-glucose 1-phosphate (MNXM1106066; chebi:57684), C6H11O9P, charge -2, SMILES O=P([O-])([O-])O[C@@H]1O[C@H](CO)[C@@H](O)[C@H](O)[C@H]1O
- kojibiose (MNXM736546; chebi:142460), C12H22O11, charge 0, SMILES OC[C@H]1O[C@H](O[C@H]2C(O)O[C@H](CO)[C@@H](O)[C@@H]2O)[C@H](O)[C@@H](O)[C@@H]1O
- phosphate (MNXM9; chebi:43474), HO4P, charge -2, SMILES [H]OP(=O)([O-])[O-]
EC numbers: 2.4.1.230 (kojibiose phosphorylase)

The same reaction in each source database:
- ModelSEED rxn15665 (2-alpha-D-glucosyl-D-glucose:phosphate beta-D-glucosyltransferase; R07264; kojibiose phosphorylase): Phosphate + 2-alpha-D-Glucosyl-D-glucose = beta-D-Glucose 1-phosphate + alpha-D-Glucose
